Regulon: ykkC-yxkD regulon
Species: Bacillus amyloliquefaciens FZB42
Database: RegPrecise 3
Biological process: Multidrug resistance
Regulator family: RF00442
Regulog: ykkC-yxkD - Bacillales
Regulator type: RNA regulatory element
Size: 3 genes in 2 operons
Method: comparative genomics reconstruction; positions are relative to the first gene's start codon

Regulated operons:
- ykkC-ykkD. Element: GACATGTTTTCTAGG... at -174 (score 90.8). Genes: ykkC (RBAM_012900): Quaternary ammonium compound-resistance protein sugE; ykkD (RBAM_012910): Quaternary ammonium compound-resistance protein sugE.
- yxkD. Element: AACAGTGGTTTTCTA... at -168 (score 82.7). Genes: yxkD (RBAM_036060): Membrane protein, putative.
